MNXR162108: Phospholipase D (20:5(5Z,8Z,11Z,14Z,17Z)/16:1(9Z)) (phosphatidylcholine)

Reaction: 1-5,8,11,14,17-eicosapentaenoyl-2-9-hexadecenoyl-sn-glycerol-3-phosphate (MNXM1093574) + choline (MNXM90) = Phosphatidylcholine(20:5(5Z,8Z,11Z,14Z,17Z)/16:1(9Z)) (MNXM1093795) + H2O (WATER)
Not balanced or not checked.
Compounds:
- 1-5,8,11,14,17-eicosapentaenoyl-2-9-hexadecenoyl-sn-glycerol-3-phosphate (MNXM1093574; biggM:pa205n31619Z)
- choline (MNXM90; chebi:15354), C5H14NO, charge 1, SMILES C[N+](C)(C)CCO
- Phosphatidylcholine(20:5(5Z,8Z,11Z,14Z,17Z)/16:1(9Z)) (MNXM1093795; biggM:pc205n31619Z)
- H2O (WATER; mnx:WATER), H2O, charge 0, SMILES [H]O[H]

The same reaction in each source database:
- BiGG PLDPC_EPA_HDE_c (Phospholipase D (20:5(5Z,8Z,11Z,14Z,17Z)/16:1(9Z)) (phosphatidylcholine)): Choline C5H14NO + H+ + 1-5,8,11,14,17-eicosapentaenoyl-2-9-hexadecenoyl-sn-glycerol-3-phosphate = H2O H2O + Phosphatidylcholine(20:5(5Z,8Z,11Z,14Z,17Z)/16:1(9Z))
